Class: catalytic receptor

Ligands:
1. Endogenous: lymphotoxin-α [LTA] (non-selective; human)
2. Endogenous: tumour necrosis factor membrane form [TNF] (non-selective; human)

Rank order of potency: TRAF1, TRAF2, TRAF5 (Human)

Target: tumor necrosis factor receptor 2
Family: Tumour necrosis factor (TNF) receptor family
Genes: human TNFRSF1B; mouse Tnfrsf1b; rat Tnfrsf1b